Curated chemical-gene interactions, Comparative Toxicogenomics Database
Organism: Mus musculus

Effects on cell and tissue processes:
- the compound inhibits the reaction [platycodin D results in decreased behavioral response to pain] (PMID 12357389)
- the compound inhibits the reaction [Spider Venoms results in increased behavioral response to pain], in Foot (PMID 30261224)

Compound: Methysergide (MeSH D008784)
